Cell type: Epidermis, leaf
Species: Arabidopsis thaliana
Database: GreenCells
Tissue: leaf

Published markers (9):
- KCS20 (3-ketoacyl-CoA synthase 20): KCS20; https://doi.org/10.1093/plphys/kiab490
- AT1G09310 (plant/protein (Protein of unknown function, DUF538)): AT1G09310; https://doi.org/10.1093/plcell/koaa060
- SPCH (basic helix-loop-helix (bHLH) DNA-binding superfamily protein): SPCH; https://doi.org/10.1016/j.devcel.2021.03.014
- ATML1 (Homeobox-leucine zipper family protein / lipid-binding START domain-containing protein): ATML1; https://doi.org/10.1126/sciadv.abg8466
- LTPG1 (glycosylphosphatidylinositol-anchored lipid protein transfer 1): LPTG1; https://doi.org/10.1093/plphys/kiab490
- MYB7 (myb domain protein 7): MYB7; https://doi.org/10.1016/j.devcel.2021.03.014
- PDF2: PDF2; https://doi.org/10.1093/plphys/kiab490
- LTPG2 (Bifunctional inhibitor/lipid-transfer protein/seed storage 2S albumin superfamily protein): LTPG2; https://doi.org/10.1093/plphys/kiab490
- KCS10 (3-ketoacyl-CoA synthase 10): FDH; https://doi.org/10.1093/plphys/kiab490
